Data on one enzyme class from the literature (BRENDA) (part 1 of 4)
Reaction: phosphoenolpyruvate + protein histidine = pyruvate + protein N-pros-phosphohistidine

Reaction and mechanism:
- phosphoenolpyruvate + protein histidine = pyruvate + protein Npi-phospho-L-histidine (bi-bi ping-pong mechanism); Salmonella enterica subsp. enterica serovar Typhimurium, Escherichia coli [Kukuruzinska 1982b, Waygood 1980]
- phosphoenolpyruvate + protein histidine = pyruvate + protein Npi-phospho-L-histidine (in a first reaction step phosphate is transferred to the N-3 position of the imidazole ring of histidine); Salmonella enterica subsp. enterica serovar Typhimurium [Weigel 1982b, Kukuruzinska 1982b]
- phosphoenolpyruvate + protein histidine = pyruvate + protein Npi-phospho-L-histidine (in a second reaction step phosphate is transferred to the N-1 position of the imidazole ring of the histidine containing-protein (i.e. HPr), the phospho group of the intermediate phospho-enzyme I can also be transferred to pyruvate or 2-oxobutyrate); Salmonella enterica subsp. enterica serovar Typhimurium [Saier 1980]
- phosphoenolpyruvate + protein histidine = pyruvate + protein Npi-phospho-L-histidine (overview on mechanism); Mycoplasma capricolum [Ginsburg 2002]
- phosphoenolpyruvate + protein histidine = pyruvate + protein Npi-phospho-L-histidine (ping-pong mechanism); Streptococcus salivarius [Vadeboncoeur 1983]

Natural substrates and products:
- the bacterial phosphoenolpyruvate:sugar phosphotransferase system, PTS, consists of a cascade of several proteins involved in the uptake and phosphorylation of carbohydrates, and in signal transduction pathways, overview. The PTS involves a cascade of phosphoryl-transfer steps from phosphoenolpyruvate to sugar-specific enzyme II permeases via phosphointermediates of the general cytosolic non-sugar-specific phosphotransferase enzyme I and HPr; Streptomyces coelicolor [Hurtado-Gomez 2008]
- the enzyme can function as an adhesin, identification of host target molecules, overview; Streptococcus pneumoniae [Mizrachi Nebenzahl 2016a]
- phosphoenolpyruvate + histidine-containing protein -> pyruvate + phosphorylated histidine-containing protein (the enzyme is essential for the catabolism of many sugars by bacterial cells); Escherichia coli [Patel 2004]
- phosphoenolpyruvate + HPr -> pyruvate + phospho-HPr; Treponema denticola [Gonzalez 2005]
- phosphoenolpyruvate + HPr -> pyruvate + phospho-HPr (i.e. histidine-containing protein, phospho-HPr serves as a phosphoryl distributor to a number of different sugar-specific enzyme III/enzyme II complexes; product: i.e. phosphorylated histidine-containing protein); Staphylococcus carnosus [Kohlbrecher 1992]
- phosphoenolpyruvate + HPr <=> pyruvate + phospho-HPr (the first two reactions in the phosphotransfer sequence of bacterial phosphoenolpyruvate:glycose phosphotransferase systems are the autophosphorylation of enzyme I by phosphoenolpyruvate followed by the transfer of the phospho group to the low-molecular weight protein, HPr); Escherichia coli [Meadow 2005]
- phosphoenolpyruvate + protein histidine -> pyruvate + protein Npi-phospho-L-histidine; Streptococcus pneumoniae [Mizrachi Nebenzahl 2016a]
- phosphoenolpyruvate + protein histidine -> pyruvate + protein phospho-L-histidine (the dimeric protein enzyme I is autophosphorylated on a histidine residue by PEP, followed by phosphoryl group transfer to the histidine phosphocarrier protein, HPr, overview); Streptomyces coelicolor [Hurtado-Gomez 2008]
- phosphoenolpyruvate + protein histidine -> pyruvate + protein phospho-L-histidine (the enzyme belongs to the phosphoenolpyruvate:sugar phosphotransferase system, PTS, which is the major uptake system responsible for the transport of fructose, glucose, and sucrose in Corynebacterium glutamicum ATCC 13032, overview); Corynebacterium glutamicum [Gaigalat 2007]

Substrates and products:
- alpha-ketobutyrate + phosphorylated histidine-containing protein -> phosphoenolbutyrate + histidine-containing protein; Salmonella enterica subsp. enterica serovar Typhimurium [Saier 1980]
- beta-hydroxypyruvate + phosphorylated histidine-containing protein -> ? + histidine-containing protein; Salmonella enterica subsp. enterica serovar Typhimurium [Saier 1980]
- phosphoenolpyruvate + fructose -> pyruvate + fructose 1-phosphate (no evidence for requirement of a phosphate carrier such as HPr (i.e. histidine-containing protein) for phosphorylation of fructose); Pseudomonas aeruginosa, Pseudomonas aeruginosa PAO [Durham 1982]
- phosphoenolpyruvate + histidine-containing protein -> pyruvate + phosphorylated histidine-containing protein; Streptomyces coelicolor, Streptomyces griseofuscus, Streptomyces lividans, Escherichia coli, Staphylococcus carnosus, Streptococcus salivarius, Salmonella enterica subsp. enterica serovar Typhimurium, Cereibacter sphaeroides, Pseudomonas aeruginosa, Pseudomonas aeruginosa PAO, Mycoplasma capricolum [Titgemeyer 1995, Chauvin 1994a, Kohlbrecher 1992, Vadeboncoeur 1983, Weigel 1982a, Kukuruzinska 1982a, Brouwer 1982, Durham 1982, Waygood 1980, Robillard 1979, Jaffor Ullah 1977, Walsh 1973, Saffen 1987, LiCalsi 1991, De Reuse 1988, Patel 2004]
- phosphoenolpyruvate + histidine-containing protein -> pyruvate + phosphorylated histidine-containing protein (in a first reaction step phosphate is transferred to the N-3 position of the imidazole ring of histidine); Escherichia coli, Salmonella enterica subsp. enterica serovar Typhimurium [Waygood 1986, Kukuruzinska 1982b]
- phosphoenolpyruvate + histidine-containing protein <=> pyruvate + phosphorylated histidine-containing protein; Escherichia coli, Enterococcus faecalis, Salmonella enterica subsp. enterica serovar Typhimurium, Staphylococcus aureus [Napper 2001, Chauvin 1994b, Alpert 1985, Hoving 1982, Misset 1980, Postma 1976, Chauvin 1996]
- phosphoenolpyruvate + histidine-containing protein <=> pyruvate + phosphorylated histidine-containing protein (in a first reaction step phosphate is transferred to the N-3 position of the imidazole ring of histidine; product: i.e. phospho-HPr); Salmonella enterica subsp. enterica serovar Typhimurium [Weigel 1982b]
- phosphoenolpyruvate + histidine-containing protein <=> pyruvate + phosphorylated histidine-containing protein (in a second reaction step phosphate is transferred to the N-1 position of the imidazole ring of the histidine containing-protein (i.e. HPr), the phospho group of the intermediate phospho-enzyme I can also be transferred to pyruvate or 2-oxobutyrate); Salmonella enterica subsp. enterica serovar Typhimurium [Saier 1980]
- phosphoenolpyruvate + HPr <=> pyruvate + phospho-HPr (the dimer of enzyme I, EI2, can phosphorylate multiple molecules of HPr without dissociating to a monomer. The monomer of enzyme I, EI, can accept a phospho group from phospho-HPr); Escherichia coli [Meadow 2005]
- phosphoenolpyruvate + protein histidine -> pyruvate + protein N-pros-phosphohistidine; Streptomyces coelicolor, Escherichia coli, Staphylococcus carnosus [Hurtado-Gomez 2006, Patel 2006a, Marquez 2006, Teplyakov 2006]
- phosphoenolpyruvate + protein histidine -> pyruvate + protein N-pros-phosphohistidine (HPr, heat stable histidine containing protein, HPr(Ser-P) heat stable histidine containing protein phosphorylated at serine 46, HPr(His-P) heat stable histidine containing protein phosphorylated at histidine 15, HPr-P2 heat stable histidine containing protein doubly phosphorylated, HPr(S46D) heat stable histidine containing protein in which serine is replaced by asparate); Streptococcus salivarius, Bacillus subtilis [Casabon 2006]
- phosphoenolpyruvate + protein histidine -> pyruvate + protein N-pros-phosphohistidine (the phosphoryl group is transferred from phosphoenolpyruvate to the enzyme and to a low molecular weight phosphocarrier protein, phosphorylation rate of the enzyme increases at presence of the phosphorylated phosphocarrier protein, phosphoryl group transfer proceeds in 4 reactions); Escherichia coli [Patel 2006b]
- phosphoenolpyruvate + protein histidine -> pyruvate + protein Npi-phospho-L-histidine; Streptococcus salivarius, Clostridium tyrobutyricum, Clostridium tyrobutyricum ZJU 8235, Escherichia coli, Streptomyces coelicolor, Caldanaerobacter subterraneus subsp. tengcongensis, Caldanaerobacter subterraneus subsp. tengcongensis DSM 15242 / JCM 11007 / NBRC 100824 / MB4, Streptomyces coelicolor CECT 3243, Vibrio cholerae serotype O1 [Casabon 2006, Jiang 2010, Escalante 2012, Domenech 2012a, Navdaeva 2011, Domenech 2012b, Houot 2010, Lazazzera 2010]
- phosphoenolpyruvate + protein histidine -> pyruvate + protein phospho-L-histidine; Corynebacterium glutamicum [Gaigalat 2007]
- phosphoenolpyruvate + protein histidine <=> pyruvate + protein Npi-phospho-L-histidine; Escherichia coli [Gabor 2011]
- phosphoenolpyruvate + protein histidine <=> pyruvate + protein Npi-phospho-L-histidine (enzyme I catalyzes two reversible reactions: an Mg2+-dependent autophosphorylation reaction using phosphoenolpyruvate as a substrate, and a phosphotransfer reaction to histidine-containing phosphocarrier protein); Escherichia coli [Yun 2012]
- phosphoenolpyruvate + SacX -> pyruvate + phosphorylated SacX; Bacillus subtilis, Bacillus subtilis KM0 [Morabbi Heravi 2018]
- pyruvate + phosphorylated histidine-containing protein <=> phosphoenolpyruvate + histidine-containing protein; Escherichia coli, Enterococcus faecalis, Salmonella enterica subsp. enterica serovar Typhimurium, Staphylococcus aureus [Napper 2001, Chauvin 1994b, Alpert 1985, Weigel 1982b, Hoving 1982, Saier 1980, Misset 1980, Postma 1976, Chauvin 1996]

Enzyme: EC 2.7.3.9: phosphoenolpyruvate-protein phosphotransferase.
Class: Transferases > Transferring phosphorus-containing groups > Phosphotransferases with a nitrogenous group as acceptor
Synonyms: EIC, EIN, enzyme I, enzyme I of the phosphotransferase system, More, non-sugar-specific phosphotransferase, PEP:sugar phosphotransferase system enzyme I, PEP:sugar PT, phosphoenolpyruvate sugar phosphotransferase enzyme I, phosphoenolpyruvate-dependent phosphotransferase system enzyme I, phosphoenolpyruvate-protein phosphotransferase, phosphoenolpyruvate:glucose/mannose phosphotransferase system, phosphoenolpyruvate:glycose phosphotransferase system, phosphoenolpyruvate:glycose phosphotransferase system enzyme I, phosphoenolpyruvate:protein-L-histidine N-pros-phosphotransferase, phosphoenolpyruvate:sugar phosphotransferase, phosphoenolpyruvate:sugar phosphotransferase system, phosphopyruvate-protein factor phosphotransferase, phosphopyruvate-protein phosphotransferase, phosphotransferase enzyme I, phosphotransferase system component enzyme I, phosphotransferase system enzyme I, phosphotransferase, phosphoenolpyruvate-protein, protein kinase enzyme I, PTS, ptsA, ptsI, sugar-PEP phosphotransferase enzyme I
Protein:
- Mycoplasma capricolum, Streptomyces griseofuscus, Escherichia coli, Enterococcus faecalis, Salmonella enterica subsp. enterica serovar Typhimurium, Cereibacter sphaeroides, Pseudomonas aeruginosa, Staphylococcus aureus, Lysinibacillus sphaericus, Mycoplasma hyopneumoniae, Haemophilus influenzae, Streptococcus thermophilus, Treponema denticola, Caldanaerobacter subterraneus subsp. tengcongensis, Clostridium tyrobutyricum, Clostridium tyrobutyricum ZJU 8235, Streptomyces coelicolor, Streptomyces coelicolor CECT 3243, Vibrio cholerae serotype O1, Haloferax volcanii, Haloferax volcanii H26, Bacillus subtilis, Bacillus subtilis KM0, Salmonella enterica subsp. enterica serovar Typhimurium UK1, Streptococcus pneumoniae, Streptococcus pneumoniae TIGR 4, Streptococcus pneumoniae WU2 [Zhu 1997, Titgemeyer 1995, Napper 2001, Chauvin 1994a, Chauvin 1994b, Waygood 1986, Alpert 1985, Weigel 1982a, Kukuruzinska 1982a, Weigel 1982b, Hoving 1982, Brouwer 1982, Durham 1982, Kukuruzinska 1982b, Waygood 1980, Saier 1980, Misset 1980, Robillard 1979, Jaffor Ullah 1977, Postma 1976, Walsh 1973, Saffen 1987, LiCalsi 1991, De Reuse 1988, Alice 2003]
- further papers [Chauvin 1996, Dimitrova 2002, Ginsburg 2002, Chung 2000, Ginsburg 2000, Kok 2003, Mao 1995, Napper 1999, Seok 1996, Sutrina 2002, Cochu 2003, Meadow 2005, Gonzalez 2005, Oberholzer 2005, Patel 2004, Dimitrova 2003, Jiang 2010, Escalante 2012, Domenech 2012a, Domenech 2012b, Gabor 2011, Houot 2010, Lazazzera 2010, Pickl 2012, Pereira 2012]
- further papers [Yun 2012, Huang 2013, Morabbi Heravi 2018, Lim 2019, Mizrachi Nebenzahl 2016b]
- enzyme is fructose-inducible; Streptomyces coelicolor, Streptomyces lividans [Titgemeyer 1995]
- immunologically distinct from Escherichia coli or other Streptococci; Streptococcus salivarius [Vadeboncoeur 1983]
- Cgl1933 (Q8NP83) (strain ATCC 13032, gene ptsI); Corynebacterium glutamicum [Gaigalat 2007]
- PtsA (Q8R7R4); Caldanaerobacter subterraneus subsp. tengcongensis, Caldanaerobacter subterraneus subsp. tengcongensis DSM 15242 / JCM 11007 / NBRC 100824 / MB4 [Navdaeva 2011]
- ptsI (A0A0H2ZMY1) (serotype 2 strain D39 and strain WU2, and the unencapsulated derivative of strain WU2, namely strain 3.8DW, and the unencapsulated derivative of strain D39, namely strain R6, gene ptsI); Streptococcus pneumoniae [Mizrachi Nebenzahl 2016a]
- ptsI (P08838); Bacillus subtilis [Casabon 2006]
- ptsI (P08839); Escherichia coli [Patel 2006a, Patel 2006b, Teplyakov 2006]
- ptsI (P0A249) (several strains, overview); Salmonella enterica subsp. enterica serovar Typhimurium [Sutrina 2007]
- ptsI (P23533); Staphylococcus carnosus [Kohlbrecher 1992, Huebner 1995, Marquez 2006]
- ptsI (P30299); Streptococcus salivarius [Casabon 2006]
- ptsI (P51183); Staphylococcus aureus [Kok 2003]
- ptsI (Q9KZP1); Streptomyces coelicolor, Streptomyces coelicolor M145 [Hurtado-Gomez 2006, Hurtado-Gomez 2008, Romero-Beviar 2010]

References:
[Zhu 1997] Zhu, P.P.; Nosworthy, N.; Ginsburg, A.; Miyata, M.; Seok, Y.J.; Peterkofsky, A. Expression, purification, and characterization of enzyme IIAglc of the phosphoenolpyruvate:sugar phosphotransferase system of Mycoplasma capricolum (1997), Biochemistry, 36, 6947-6953.
[Titgemeyer 1995] Titgemeyer, F.; Walkenhorst, J.; Reizer, J.; Stuiver, M.H.; Cui, X.; Saier, M.H., Jr. Identification and characterization of phosphoenolpyruvate:fructose phosphotransferase systems in three Streptomyces species (1995), Microbiology, 141, 51-58.
[Napper 2001] Napper, S.; Brokx, S.J.; Pally, E.; Kindrachuk, J.; Delbaere, L.T.J.; Waygood, E.B. Substitution of aspartate and glutamate for active center histidines in the Escherichia coli phosphoenolpyruvate:sugar phosphotransferase system maintain phosphotransfer potential (2001), J. Biol. Chem., 276, 41588-41593.
[Chauvin 1994a] Chauvin, F.; Brand, L.; Roseman, S. Sugar transport by the bacterial phosphotransferase system. Characterization of the Escherichia coli enzyme I monomer/dimer transition kinetics by fluorescence anisotropy (1994), J. Biol. Chem., 269, 20270-20274.
[Chauvin 1994b] Chauvin, F.; Brand, L.; Roseman, S. Sugar transport by the bacterial phosphotransferase system. Characterization of the Escherichia coli enzyme I monomer/dimer equilibrium by fluorescence anisotropy (1994), J. Biol. Chem., 269, 20263-20269.
[Kohlbrecher 1992] Kohlbrecher, D.; Eisermann, R.; Hengstenberg, W. Staphylococcal phosphoenolpyruvate-dependent phosphotransferase system: molecular cloning and nucleotide sequence of the Staphylococcus carnosus ptsI gene and expression and complementation studies of the gene product (1992), J. Bacteriol., 174, 2208-2214.
[Waygood 1986] Waygood, E.B. Enzyme I of the phosphoenolpyruvate: sugar phosphotransferase system has two sites of phosphorylation per dimer (1986), Biochemistry, 25, 4085-4090.
[Alpert 1985] Alpert, C.A.; Frank, R.; Stüber, K.; Deutscher, J.; Hengstenberg, W. Phosphoenolpyruvate-dependent protein kinase enzyme I of Streptococcus faecalis: purification and properties of the enzyme and characterization of its active center (1985), Biochemistry, 24, 959-964.
[Vadeboncoeur 1983] Vadeboncoeur, C.; Proulx, M.; Trahan, L. Purification of proteins similar to HPr and enzyme I from the oral bacterium Streptococcus salivarius. Biochemical and immunochemical properties (1983), Can. J. Microbiol., 29, 1694-1705.
[Weigel 1982a] Weigel, N.; Waygood, E.B.; Kukuruzinska, M.A.; Nakazawa, A.; Roseman, S. Sugar transport by the bacterial phosphotransferase system. Isolation and characterization of enzyme I from Salmonella typhimurium (1982), J. Biol. Chem., 257, 14461-14469.
[Kukuruzinska 1982a] Kukuruzinska, M.A.; Harrington, W.F.; Roseman, S. Sugar transport by the bacterial phosphotransferase system. Studies on the molecular weight and association of enzyme I (1982), J. Biol. Chem., 257, 14470-14476.
[Weigel 1982b] Weigel, N.; Kukuruzinska, M.A.; Nakazawa, A.; Waygood, E.B.; Roseman, S. Sugar transport by the bacterial phosphotransferase system. Phosphoryl transfer reactions catalyzed by enzyme I of Salmonella typhimurium (1982), J. Biol. Chem., 257, 14477-14491.
[Hoving 1982] Hoving, H.; Koning, J.H.; Robillard, G.T. Escherichia coli phosphoenolpyruvate-dependent phosphotransferase system: role of divalent metals in the dimerization and phosphorylation of enzyme I (1982), Biochemistry, 21, 3128-3136.
[Brouwer 1982] Brouwer, M.; Elferink, M.G.L.; Robillard, G.T. Phosphoenolpyruvate-dependent fructose phosphotransferase system of Rhodopseudomonas sphaeroides: purification and physicochemical and immunochemical characterization of a membrane-associated enzyme I (1982), Biochemistry, 21, 82-88.
[Durham 1982] Durham, D.R.; Phibbs, P.V. Fractionation and characterization of the phosphoenolpyruvate: fructose 1-phosphotransferase system from Pseudomonas aeruginosa (1982), J. Bacteriol., 149, 534-541.
[Kukuruzinska 1982b] Kukuruzinska, M.A.; Weigel, N.; Waygood, E.B. Enzyme I from Salmonella typhimurium (1982), Methods Enzymol., 90, 431-436.
[Waygood 1980] Waygood, E.B.; Steeves, T. Enzyme I of the phosphoenolpyruvate: sugar phosphotransferase system of Escherichia coli. Purification to homogeneity and some properties (1980), Can. J. Biochem., 58, 40-48.
[Saier 1980] Saier, M.H.; Schmidt, M.R.; Lin, P. Phosphoryl exchange reaction catalyzed by enzyme I of the bacterial phosphoenolpyruvate: sugar phosphotransferase system. Kinetic characterization (1980), J. Biol. Chem., 255, 8579-8584.
[Misset 1980] Misset, O.; Brouwer, M.; Robillard, G.T. Escherichia coli phosphoenolpyruvate-dependent phosphotransferase system. Evidence that the dimer is the active form of enzyme I (1980), Biochemistry, 19, 883-890.
[Robillard 1979] Robillard, G.T.; Dooijewaard, G.; Lolkema, J. Escherichia coli phosphoenolpyruvate dependent phosphotransferase system. Complete purification of enzyme I by hydrophobic interaction chromatography (1979), Biochemistry, 18, 2984-2989.
[Jaffor Ullah 1977] Jaffor Ullah, A.H.; Cirillo, V.P. Mycoplasma phosphoenolpyruvate-dependent sugar phosphotransferase system: purification and characterization of enzyme I (1977), J. Bacteriol., 131, 988-996.
[Postma 1976] Postma, P.W.; Roseman, S. The bacterial phosphoenolpyruvate: sugar phosphotransferase system (1976), Biochim. Biophys. Acta, 457, 213-257.
[Walsh 1973] Walsh, C.T.; Kabak, H.R. Vinylglycolic acid. An inactivator of the phosphoenolpyruvate-phosphate transferase system in Escherichia coli (1973), J. Biol. Chem., 248, 5456-5462.
[Saffen 1987] Saffen, D.W.; Presper, K.A.; Doering, T.L.; Roseman, S. Sugar transport by the bacterial phosphotransferase system. Molecular cloning and structural analysis of the Escherichia coli ptsH, ptsI, and crr genes (1987), J. Biol. Chem., 262, 16241-16253.
[LiCalsi 1991] LiCalsi, C.; Crocenzi, T.S.; Freire, E.; Roseman, S. Sugar transport by the bacterial phosphotransferase system. Structural and thermodynamic domains of enzyme I of Salmonella typhimurium (1991), J. Biol. Chem., 266, 19519-19527.
[De Reuse 1988] De Reuse, H.; Danchin, A. The ptsH, ptsI, and crr genes of the Escherichia coli phosphoenolpyruvate-dependent phosphotransferase system: a complex operon with several modes of transcription (1988), J. Bacteriol., 170, 3827-3837.
[Alice 2003] Alice, A.F.; Perez-Martinez, G.; Sanchez-Rivas, C. Phosphoenolpyruvate phosphotransferase system and N-acetylglucosamine metabolism in Bacillus sphaericus (2003), Microbiology, 149, 1687-1698.
[Chauvin 1996] Chauvin, F.; Fomenkov, A.; Johnson, C.R.; Roseman, S. The N-terminal domain of Escherichia coli enzyme I of the phosphoenolpyruvate/glycose phosphotransferase system: molecular cloning and characterization (1996), Proc. Natl. Acad. Sci. USA, 93, 7028-7031.
[Dimitrova 2002] Dimitrova, M.N.; Szczepanowski, R.H.; Ruvinov, S.B.; Peterkofsky, A.; Ginsburg, A. Interdomain Interaction and Substrate Coupling Effects on Dimerization and Conformational Stability of Enzyme I of the Escherichia coli Phosphoenolpyruvate:Sugar Phosphotransferase System (2002), Biochemistry, 41, 906-913.
[Ginsburg 2002] Ginsburg, A.; Peterkofsky, A. Enzyme I: The gateway to the bacterial phosphoenolpyruvate:sugar phosphotransferase system (2002), Arch. Biochem. Biophys., 397, 273-278.
[Chung 2000] Chung, T.L.; Farh, L.; Chen, Y.L.; Shiuan, D. Molecular cloning and characterization of a unique 60 kDa/72 kDa antigen gene encoding enzyme I of the phosphoenolpyruvate: sugar phosphotransferase system (PTS) of Mycoplasma hyopneumoniae (2000), J. Biochem., 128, 261-269.
[Ginsburg 2000] Ginsburg, A.; Szczepanowski, R.H.; Ruvinov, S.B.; Nosworthy, N.J.; Sondej, M.; Umland, T.C.; Peterkofsky, A. Conformational stability changes of the amino terminal domain of enzyme I of the Escherichia coli phosphoenolpyruvate: sugar phosphotransferase system produced by substituting alanine or glutamate for the active-site histidine 189: implications for phosphorylation effects (2000), Protein Sci., 9, 1085-1094.
[Huebner 1995] Huebner, G.; Koenig, S.; Koch, M.H.J.; Hengstenberg, W. Influence of Phosphoenolpyruvate and Magnesium Ions on the Quaternary Structure of Enzyme I of the Phosphotransferase System from Gram-Positive Bacteria (1995), Biochemistry, 34, 15700-15703.
[Kok 2003] Kok, M.; Bron, G.; Erni, B.; Mukhija, S. Effect of enzyme I of the bacterial phosphoenolpyruvate: sugar phosphotransferase system (PTS) on virulence in a murine model (2003), Microbiology, 149, 2645-2652.
[Mao 1995] Mao, Q.; Schunk, T.; Gerber, B.; Erni, B. A string of enzymes, purification and characterization of a fusion protein comprising the four subunits of the glucose phosphotransferase system of Escherichia coli (1995), J. Biol. Chem., 270, 18295-18300.
[Napper 1999] Napper, S.; Delbaere, L.T.J.; Waygood, E.B. The aspartyl replacement of the active site histidine in histidine-containing protein, HPr, of the Escherichia coli phosphoenolpyruvate:sugar phosphotransferase system can accept and donate a phosphoryl group. Spontaneous dephosphorylation of acyl-phosphate autocatalyzes an internal cyclization (1999), J. Biol. Chem., 274, 21776-21782.
[Seok 1996] Seok, Y.J.; Lee, B.R.; Gazdar, C.; Svenson, I.; Yadla, N.; Peterkofsky, A. Importance of the region around glycine-338 for the activity of enzyme I of the Escherichia coli phosphoenolpyruvate:sugar phosphotransferase system (1996), Biochemistry, 35, 236-242.
[Sutrina 2002] Sutrina, S.L.; Alleyne, L.; Hoyte, K.; Blenman, M. Effect of replacing the general energy-coupling proteins of the PEP:Sugar phosphotransferase system of Salmonella typhimurium with their fructose-inducible counterparts on utilization of the PTS sugar glucitol (2002), Microbiology, 148, 3857-3864.
[Cochu 2003] Cochu, A.; Vadeboncoeur, C.; Moineau, S.; Frenette, M. Genetic and biochemical characterization of the phosphoenolpyruvate:glucose/mannose phosphotransferase system of Streptococcus thermophilus (2003), Appl. Environ. Microbiol., 69, 5423-5432.
[Meadow 2005] Meadow, N.D.; Mattoo, R.L.; Savtchenko, R.S.; Roseman, S. Transient state kinetics of Enzyme I of the phosphoenolpyruvate:glycose phosphotransferase system of Escherichia coli: equilibrium and second-order rate constants for the phospho transfer reactions with phosphoenolpyruvate and HPr (2005), Biochemistry, 44, 12790-12796.
[Gonzalez 2005] Gonzalez, C.F.; Stonestrom, A.J.; Lorca, G.L.; Saier, M.H., Jr. Biochemical characterization of phosphoryl transfer involving HPr of the phosphoenolpyruvate-dependent phosphotransferase system in Treponema denticola, an organism that lacks PTS permeases (2005), Biochemistry, 44, 598-608.
[Oberholzer 2005] Oberholzer, A.E.; Bumann, M.; Schneider, P.; Bachler, C.; Siebold, C.; Baumann, U.; Erni, B. Crystal structure of the phosphoenolpyruvate-binding enzyme I-domain from the Thermoanaerobacter tengcongensis PEP:sugar phosphotransferase system (PTS) (2005), J. Mol. Biol., 346, 521-532.
[Patel 2004] Patel, H.V.; Vyas, K.A.; Li, X.; Savtchenko, R.; Roseman, S. Subcellular distribution of enzyme I of the Escherichia coli phosphoenolpyruvate:glycose phosphotransferase system depends on growth conditions (2004), Proc. Natl. Acad. Sci. USA, 101, 17486-17491.
[Dimitrova 2003] Dimitrova, M.N.; Peterkofsky, A.; Ginsburg, A. Opposing effects of phosphoenolpyruvate and pyruvate with Mg(2+) on the conformational stability and dimerization of phosphotransferase enzyme I from Escherichia coli (2003), Protein Sci., 12, 2047-2056.
[Casabon 2006] Casabon, I.; Couture, M.; Vaillancourt, K.; Vadeboncoeur, C. Synthesis of HPr(Ser-P)(His-P) by enzyme I of the phosphoenolpyruvate: sugar phosphotransferase system of Streptococcus salivarius (2006), Biochemistry, 45, 6692-6702.
[Hurtado-Gomez 2006] Hurtado-Gomez, E.; Fernandez-Ballester, G.; Nothaft, H.; Gomez, J.; Titgemeyer, F.; Neira, J.L. Biophysical characterization of the enzyme I of the Streptomyces coelicolor phosphoenolpyruvate:sugar phosphotransferase system (2006), Biophys. J., 90, 4592-4604.
[Patel 2006a] Patel, H.V.; Vyas, K.A.; Savtchenko, R.; Roseman, S. The monomer/dimer transition of enzyme I of the Escherichia coli phosphotransferase system (2006), J. Biol. Chem., 281, 17570-17578.
[Patel 2006b] Patel, H.V.; Vyas, K.A.; Mattoo, R.L.; Southworth, M.; Perler, F.B.; Comb, D.; Roseman, S. Properties of the C-terminal domain of enzyme I of the Escherichia coli phosphotransferase system (2006), J. Biol. Chem., 281, 17579-17587.
[Marquez 2006] Marquez, J.; Reinelt, S.; Koch, B.; Engelmann, R.; Hengstenberg, W.; Scheffzek, K. Structure of the full-length enzyme I of the phosphoenolpyruvate-dependent sugar phosphotransferase system (2006), J. Biol. Chem., 281, 32508-32515.
[Teplyakov 2006] Teplyakov, A.; Lim, K.; Zhu, P.P.; Kapadia, G.; Chen, C.C.; Schwartz, J.; Howard, A.; Reddy, P.T.; Peterkofsky, A.; Herzberg, O. Structure of phosphorylated enzyme I, the phosphoenolpyruvate:sugar phosphotransferase system sugar translocation signal protein (2006), Proc. Natl. Acad. Sci. USA, 103, 16218-16223.
[Hurtado-Gomez 2008] Hurtado-Gomez, E.; Abian, O.; Munoz, F.J.; Hernaiz, M.J.; Velazquez-Campoy, A.; Neira, J.L. Defining the epitope region of a peptide from the Streptomyces coelicolor phosphoenolpyruvate:sugar phosphotransferase system able to bind to the enzyme I (2008), Biophys. J., 95, 1336-1348.
[Gaigalat 2007] Gaigalat, L.; Schlueter, J.P.; Hartmann, M.; Mormann, S.; Tauch, A.; Puehler, A.; Kalinowski, J. The DeoR-type transcriptional regulator SugR acts as a repressor for genes encoding the phosphoenolpyruvate:sugar phosphotransferase system (PTS) in Corynebacterium glutamicum (2007), BMC Mol. Biol., 8, 104.
[Sutrina 2007] Sutrina, S.L.; Inniss, P.I.; Lazarus, L.; Inglis, L.; Maximilien, J. Replacing the general energy-coupling proteins of the phosphoenolpyruvate:sugar phosphotransferase system of Salmonella typhimurium with fructose-inducible counterparts results in the inability to utilize nonphosphotransferase system sugars (2007), Can. J. Microbiol., 53, 586-598.
[Jiang 2010] Jiang, L.; Cai, J.; Wang, J.; Liang, S.; Xu, Z.; Yang, S.T. Phosphoenolpyruvate-dependent phosphorylation of sucrose by Clostridium tyrobutyricum ZJU 8235: evidence for the phosphotransferase transport system (2010), Biores. Technol., 101, 304-309.
[Escalante 2012] Escalante, A.; Salinas Cervantes, A.; Gosset, G.; Bolívar, F. Current knowledge of the Escherichia coli phosphoenolpyruvate-carbohydrate phosphotransferase system: peculiarities of regulation and impact on growth and product formation (2012), Appl. Microbiol. Biotechnol., 94, 1483-1494.
[Domenech 2012a] Domenech, R.; Martinez-Gomez, A.; Aguado-Llera, D.; Martinez-Rodriguez, S.; Clemente-Jimenez, J.; Velazquez-Campoy, A.; Neira, J. Stability and binding of the phosphorylated species of the N-terminal domain of enzyme I and the histidine phosphocarrier protein from the Streptomyces coelicolor phosphoenolpyruvate:sugar phosphotransferase system (2012), Arch. Biochem. Biophys., 526, 44-53.
[Navdaeva 2011] Navdaeva, V.; Zurbriggen, A.; Waltersperger, S.; Schneider, P.; Oberholzer, A.; Baehler, P.; Baechler, C.; Grieder, A.; Baumann, U.; Erni, B. Phosphoenolpyruvate: sugar phosphotransferase system from the hyperthermophilic Thermoanaerobacter tengcongensis (2011), Biochemistry, 50, 1184-1193.
[Domenech 2012b] Domenech, R.; Martinez-Rodriguez, S.; Velazquez-Campoy, A.; Neira, J.L. Peptides as inhibitors of the first phosphorylation step of the Streptomyces coelicolor phosphoenolpyruvate: sugar phosphotransferase system (2012), Biochemistry, 51, 7393-7402.
[Gabor 2011] Gabor, E.; Goehler, A.K.; Kosfeld, A.; Staab, A.; Kremling, A.; Jahreis, K. The phosphoenolpyruvate-dependent glucose-phosphotransferase system from Escherichia coli K-12 as the center of a network regulating carbohydrate flux in the cell (2011), Eur. J. Cell Biol., 90, 711-720.
[Houot 2010] Houot, L.; Chang, S.; Pickering, B.; Absalon, C.; Watnick, P. The phosphoenolpyruvate phosphotransferase system regulates Vibrio cholerae biofilm formation through multiple independent pathways (2010), J. Bacteriol., 192, 3055-3067.
[Lazazzera 2010] Lazazzera, B. The phosphoenolpyruvate phosphotransferase system: As important for biofilm formation by Vibrio cholerae as it is for metabolism in Escherichia coli (2010), J. Bacteriol., 192, 4083-4085.
[Pickl 2012] Pickl, A.; Johnsen, U.; Schoenheit, P. Fructose degradation in the haloarchaeon Haloferax volcanii involves a bacterial type phosphoenolpyruvate-dependent phosphotransferase system, fructose-1-phosphate kinase, and class II fructose-1,6-bisphosphate aldolase (2012), J. Bacteriol., 194, 3088-3097.
[Pereira 2012] Pereira, C.; Santos, A.; Bejerano-Sagie, M.; Correia, P.; Marques, J.; Xavier, K. Phosphoenolpyruvate phosphotransferase system regulates detection and processing of the quorum sensing signal autoinducer-2 (2012), Mol. Microbiol., 84, 93-104.
[Romero-Beviar 2010] Romero-Beviar, M.; Martinez-Rodriguez, S.; Prieto, J.; Goormaghtigh, E.; Ariz, U.; Martinez-Chantar, M. de la L.; Gomez, J.; Neira, J.L. The N-terminal domain of the enzyme I is a monomeric well-folded protein with a low conformational stability and residual structure in the unfolded state (2010), Protein Eng. Des. Sel., 23, 729-742.
[Yun 2012] Yun, Y.; Suh, J. Calorimetric and spectroscopic investigation of the interaction between the C-terminal domain of enzyme I and its ligands (2012), Protein Sci., 21, 1726-1733.
[Huang 2013] Huang, K.J.; Lin, S.H.; Lin, M.R.; Ku, H.; Szkaradek, N.; Marona, H.; Hsu, A.; Shiuan, D. Xanthone derivatives could be potential antibiotics: virtual screening for the inhibitors of enzyme I of bacterial phosphoenolpyruvate-dependent phosphotransferase system (2013), J. Antibiot., 66, 453-458.
[Mizrachi Nebenzahl 2016a] Mizrachi Nebenzahl, Y.; Blau, K.; Kushnir, T.; Shagan, M.; Portnoi, M.; Cohen, A.; Azriel, S.; Malka, I.; Adawi, A.; Kafka, D.; Dotan, S.; Guterman, G.; Troib, S.; Fishilevich, T.; Gershoni, J.M.; Braiman, A.; Mitchell, A.M.; Mitchell, T.J.; Porat, N.; Goliand, I.; Chalifa Caspi, V.; Swiatlo, E.; Tal, M.; Ellis, R.; Elia, N.; Dagan, R. Streptococcus pneumoniae cell-wall-localized phosphoenolpyruvate protein phosphotransferase can function as an adhesin: identification of its host target molecules and evaluation of its potential as a vaccine (2016), PLoS ONE, 11, e0150320.
[Morabbi Heravi 2018] Morabbi Heravi, K.; Altenbuchner, J. Cross talk among transporters of the phosphoenolpyruvate-dependent phosphotransferase system in Bacillus subtilis (2018), J. Bacteriol., 200, e00213-18 .
[Lim 2019] Lim, S.; Seo, H.; Jeong, J.; Yoon, H. Understanding the multifaceted roles of the phosphoenolpyruvate phosphotransferase system in regulation of Salmonella virulence using a mutant defective in ptsI and crr expression (2019), Microbiol. Res., 223-225, 63-71 .
[Mizrachi Nebenzahl 2016b] Mizrachi Nebenzahl, Y.; Blau, K.; Kushnir, T.; Shagan, M.; Portnoi, M.; Cohen, A.; Azriel, S.; Malka, I.; Adawi, A.; Kafka, D.; Dotan, S.; Guterman, G.; Troib, S.; Fishilevich, T.; Gershoni, J.M.; Braiman, A.; Mitchell, A.M.; Mitchell, T.J.; Porat, N.; Goliand, I.; Chalifa Caspi, V.; Swiatlo, E.; Tal, Streptococcus pneumoniae cell-wall-localized phosphoenolpyruvate protein phosphotransferase can function as an adhesin identification of its host target molecules and evaluation of its potential as a vaccine (2016), PLoS ONE, 11, e0150320 .